Pathway figure: Model illustrating a proposed mechanism by which p38 MAPK signaling influences the response of cells to mechanical stress
Paper: Mechanical signals activate p38 MAPK pathway-dependent reinforcement of actin via mechanosensitive HspB1. Laura Hoffman, et al. Mol Biol Cell. 2017 Oct 1;28(20):2661-2675. PMC5620374, FIGURE 10:
Text mining of the figure suggests these Homo sapiens genes: MAPK13, ACTA1, ACTG2, ACTC1, MAPK11, MAPK14, ACTA2, ACTG1, ACTB, MAPK12, HSPB1

Caption: Model illustrating a proposed mechanism by which p38 MAPK signaling influences the response of cells to mechanical stress. Stretch activation of p38 results in phosphorylation and recruitment of HspB1 to the actin cytoskeleton, especially actin comet tails. Elimination of HspB1 function abrogates SF reinforcement and promotes cell migration. The HspB1 pathway provides a previously uncharacterized mechanism for mechanotransduction that is independent of the role of zyxin in stretch-induced actin remodeling.
